Glycerophospholipid metabolism in Chlamydia trachomatis serovar L2b (strain UCH-1/proctitis)

Class: Membrane lipid metabolism

Member: Glycerol-3-phosphate dehydrogenase [NAD(P)+], gene gpsA (CTLon_0083), UniProt B0BAG9, EC 1.1.1.94
  dihydroxyacetone phosphate + NADH + H(+) => sn-glycerol 3-phosphate + NAD(+) [RHEA:11092]
  dihydroxyacetone phosphate + NADPH + H(+) => sn-glycerol 3-phosphate + NADP(+) [RHEA:11096]
  Location: Cytoplasm
  Function: Catalyzes the reduction of the glycolytic intermediate dihydroxyacetone phosphate (DHAP) to sn-glycerol 3-phosphate (G3P), the key precursor for phospholipid synthesis.
  Evidence for the pathway: by sequence model
